tetraiodothyroacetic acid
Rattus norvegicus, Comparative Toxicogenomics Database, MeSH C011126

Interactions in context:
- tetraiodothyroacetic acid inhibits the reaction [Thyroxine affects the localization of MAPK1 protein] (PMID 17984113)
- tetraiodothyroacetic acid inhibits the reaction [Thyroxine affects the localization of MAPK3 protein] (PMID 17984113)
- tetraiodothyroacetic acid inhibits the reaction [Thyroxine affects the localization of TP53 protein modified form] (PMID 17984113)

Effects on cell and tissue processes:
- tetraiodothyroacetic acid results in increased positive regulation of DNA-binding transcription factor activity, in Pituitary Gland, Cell Line, Tumor (PMID 31566444)
